Reduced, PTGS1 function
Key event 1402, AOP-Wiki

Level of organisation: Molecular
Downstream events: Reduced, platelet aggregation; Decreased, mucosal blood flow; Decreased, mucous; Decreased, bicarbonate

Part of:
- NSAID induced PTGS1 inactivation to gastric ulcer (AOP 227, as molecular initiating event)